MNXR203983: reaction in the MetaNetX namespace

Reaction: CO2 + 3-Oxohexanoyl-[acyl-carrier protein] + acyl carrier protein = Butyryl-ACP (n-C4:0ACP) + Malonyl-[acyl-carrier protein]
Not balanced or not checked.

The same reaction in each source database:
- VMH 3OAS60: h + Malonyl-[acyl-carrier protein] + Butyryl-ACP (n-C4:0ACP) => Carbon dioxide + acyl carrier protein + 3-Oxohexanoyl-[acyl-carrier protein]
